Metabolism, Cell Surface Organization, and Disease.
Metabolism, Cell Surface Organization, and Disease. James W. Dennis, et al. Cell. ;139(7):1229-1241. PMC3065826, F1

(A) N-glycan branching pathway. Oligosaccharyltransterase (OT) utilizes the pre-assembled donor Glc3Man9GlcNAc2-pp-dolichol to transfer the glycan to N-X-S/T motifs on glycoproteins in the endoplasmic reticulum (ER). Glycoproteins transit from the ER to cis, medial, and trans Golgi en route to the cell surface. The N-acetylglucosaminyltransferases enzymes, designated by their gene names (Mgat1, Mgat2, Mgat4, Mgat5) generate branched N-glycans that display a range of affinities for galectins. The Km values for Mgat1, Mgat2, Mgat4 and Mgat5 are indicated as measured in vitro for UDP-GlcNAc and acceptor glycoproteins.(B) Dynamics of the galectin lattice. The glycocalyx is the thick carbohydrate layer surrounding the cell. Glycan structures generated in the Golgi differ in affinities for galectins. Galectins cross-link glycoprotein receptors and oppose (1) loss of epidermal growth factor receptors (EGFR) to Caveolin 1-positive microdomains, (2) coated-pit endocytosis, (3) precocious clustering of receptors, and (4) F-actin-mediated entry of T cell receptor (TCR) into and exit of CD45 from ganglioside GM1-positive microdomains (blue). (5) Nutrient supply and growth signaling increase membrane remodeling, regulate metabolite flux through the hexosamine pathway to UDP-GlcNAc and N-glycan branching (Golgi) on receptors to promote surface retention by the galectin lattice.

Possible Homo sapiens genes, matched automatically to the figure's text: GALT, MGAT2, MGAT5, MGAT1, GAL, EGFR
